Congenital Lipoid Adrenal Hyperplasia (CLAH) or Lipoid CAH
Source: PathBank, through Pathway Commons. Organism: Homo sapiens.
Genes (11): AKR1C4, AKR1D1, CYP11A1, CYP11B1, CYP11B2, CYP17A1, CYP21A2, HSD11B1, HSD11B2, HSD3B1, HSD3B2
Small molecules (42): (20R)-17alpha,20-dihydroxycholesterol; (20R,22R)-20,22-dihydroxycholesterol; 11-dehydrocorticosterone; 11-deoxycorticosterone; 11-deoxycortisol; 11b,17a,21-Trihydroxypreg-nenolone; 11b,21-Dihydroxy-5b-pregnane-3,20-dione; 11b-Hydroxyprogesterone; 17,21-dihydroxy-5beta-pregnane-3,11,20-trione; 17alpha,21-dihydroxypregnenolone; 17alpha-hydroxypregnenolone; 17alpha-hydroxyprogesterone; 18-hydroxycorticosterone; 20-hydroxycholesterol; 21-Deoxycortisol; 21-Hydroxy-5b-pregnane-3,11,20-trione; 21-hydroxypregnenolone; 22b-Hydroxycholesterol; 3a,21-Dihydroxy-5b-pregnane-11,20-dione; 3alpha,11beta,21-Trihydroxy-20-oxo-5beta-pregnan-18-al; 3alpha-hydroxy-5beta-pregnan-20-one; 4-methylpentanal; 5alpha-pregnane-3,20-dione; 5beta-dihydroaldosterone; Dihydrocortisol; NAD(+); NADH; Tetrahydrocorticosterone; Urocortisone; acceptor; aldosterone; cholesterol; corticosterone; cortisol; cortisone; dioxygen; electron donor; hydron; pregnenolone; progesterone; tetrahydrocortisol; water
These relations were computed from reaction records, so a cited paper may support only one of the underlying steps.

Relations between its molecules:
- AKR1C4 catalyses a step that precedes the step catalysed by AKR1D1 [PMID 18624455, 21570127].
- AKR1D1 catalyses a step that precedes the step catalysed by AKR1C4 [PMID 7508385, 11158055, 12543708, 12604236, 18624455].
- CYP11A1 catalyses a step that precedes the step catalysed by CYP17A1.
- CYP11B1 catalyses a step that precedes the step catalysed by CYP11B2.
- CYP17A1 catalyses a step that precedes the step catalysed by CYP11A1; CYP21A2 [PMID 1864962, 3038528, 3487786, 7893148, 10406467, 16541276 and 3 more]; HSD3B1 [PMID 1944309, 2243100, 2770297, 9536209, 9931027, 10406467 and 15 more].
- CYP21A2 catalyses a step that precedes the step catalysed by CYP17A1, HSD11B2, HSD3B1, HSD3B2.
- HSD3B1 catalyses a step that precedes the step catalysed by CYP17A1 [PMID 1714904, 1944309, 2243100, 2770297, 2843762, 8550762 and 8 more]; CYP21A2 [PMID 1496017, 1864962, 1944309, 2243100, 2770297, 3038528 and 6 more].
- HSD3B2 catalyses a step that precedes the step catalysed by HSD11B2.
- Each of Dihydrocortisol, 5beta-dihydroaldosterone is consumed under control of AKR1C4, AKR1D1.
- Each of 3a,21-Dihydroxy-5b-pregnane-11,20-dione, 11b,21-Dihydroxy-5b-pregnane-3,20-dione, tetrahydrocortisol, Urocortisone is consumed under control of AKR1C4.
- 11b,17a,21-Trihydroxypreg-nenolone is consumed under control of HSD3B2.
- Each of 11b-Hydroxyprogesterone, dioxygen is consumed under control of CYP21A2.
- Each of 21-Deoxycortisol, electron donor is consumed under control of CYP17A1, CYP21A2.
- Each of (20R,22R)-20,22-dihydroxycholesterol, 22b-Hydroxycholesterol, (20R)-17alpha,20-dihydroxycholesterol is consumed under control of CYP11A1.
- 20-hydroxycholesterol is consumed under control of CYP11A1, CYP17A1.
- acceptor is consumed under control of CYP17A1.
- Each of NAD(+), 21-hydroxypregnenolone is consumed under control of HSD3B1.
- cholesterol is consumed under control of CYP11A1 [PMID 3024157, 9578606, 10888668, 11226075, 16054388, 16199348 and 2 more].
- 18-hydroxycorticosterone is consumed under control of CYP11B2 [PMID 1594605, 2256920, 2592361, 9177280, 9360501, 9625333 and 2 more].
- pregnenolone is consumed under control of CYP17A1 [PMID 1714904, 2843762, 7893148, 8550762, 9326943, 9435441 and 14 more]; CYP21A2; HSD3B1 [PMID 1944309, 2243100, 2770297, 12832414, 16023337, 16054388].
- corticosterone is consumed under control of CYP11B1, HSD11B2.
- cortisone is consumed under control of AKR1D1 [PMID 25500266].
- 11-deoxycorticosterone is consumed under control of CYP11B1 [PMID 11196410, 16054388].
- progesterone is consumed under control of AKR1D1 [PMID 18624455, 30928400]; CYP11B2; CYP17A1 [PMID 1714904, 2843762, 7893148, 8550762, 9326943, 9435441 and 12 more]; CYP21A2 [PMID 1496017, 1864962, 3038528, 3267225, 3487786, 8518786 and 7 more].
- 3alpha-hydroxy-5beta-pregnan-20-one is consumed under control of AKR1C4 [PMID 12604236].
- 17alpha-hydroxyprogesterone is consumed under control of CYP11B1; CYP21A2 [PMID 1864962, 3038528, 3487786, 16541276, 18381579, 18381580 and 1 more].
- cortisol is consumed under control of AKR1D1 [PMID 21276783, 30928400]; HSD11B2 [PMID 1885595, 2889032, 7859916, 11673786, 15466942, 17515840 and 3 more]; HSD3B2.
- 17,21-dihydroxy-5beta-pregnane-3,11,20-trione is consumed under control of AKR1C4 [PMID 8543560]; AKR1D1.
- 17alpha,21-dihydroxypregnenolone is consumed under control of CYP11B1, CYP21A2, HSD3B1.
- 11-deoxycortisol is consumed under control of CYP11B1 [PMID 1594605, 1741400, 2022736, 2592361, 8506298, 8768848 and 8 more].
- 17alpha-hydroxypregnenolone is consumed under control of CYP21A2; HSD3B1 [PMID 1944309, 2243100, 2770297, 12205101, 12832414].
- 5alpha-pregnane-3,20-dione is consumed under control of AKR1C4 [PMID 7382504, 10998348, 12604236]; AKR1D1.
- Tetrahydrocorticosterone is consumed under control of AKR1C4, HSD11B1.
- Dihydrocortisol is used to produce cortisol, tetrahydrocortisol.
- Each of 3a,21-Dihydroxy-5b-pregnane-11,20-dione, 11-dehydrocorticosterone is used to produce 21-Hydroxy-5b-pregnane-3,11,20-trione.
- 11b,17a,21-Trihydroxypreg-nenolone is used to produce cortisol.
- 11b,21-Dihydroxy-5b-pregnane-3,20-dione is used to produce Tetrahydrocorticosterone.
- 11b-Hydroxyprogesterone is used to produce acceptor, corticosterone.
- 21-Deoxycortisol is used to produce 11b-Hydroxyprogesterone, acceptor, cortisol, electron donor.
- (20R,22R)-20,22-dihydroxycholesterol is used to produce 4-methylpentanal, pregnenolone [PMID 3024157, 9578606, 21636783].
- 20-hydroxycholesterol is used to produce (20R)-17alpha,20-dihydroxycholesterol, (20R,22R)-20,22-dihydroxycholesterol.
- electron donor is used to produce 11-deoxycorticosterone, 11-deoxycortisol, 17alpha-hydroxypregnenolone, 17alpha-hydroxyprogesterone, 21-hydroxypregnenolone, acceptor, corticosterone, cortisol, water.
- acceptor is used to produce 11b-Hydroxyprogesterone, electron donor.
- dioxygen is used to produce 11-deoxycorticosterone, acceptor, water.
- NAD(+) is used to produce NADH, hydron, progesterone.
- cholesterol is used to produce 20-hydroxycholesterol [PMID 1525048]; 22b-Hydroxycholesterol.
- 18-hydroxycorticosterone is used to produce aldosterone [PMID 2256920, 2592361].
- pregnenolone is used to produce 21-hydroxypregnenolone, NADH, acceptor, hydron; progesterone [PMID 16023337]; 17alpha-hydroxypregnenolone [PMID 7893148, 10406467].
- corticosterone is used to produce 11-dehydrocorticosterone, 11b,21-Dihydroxy-5b-pregnane-3,20-dione; 18-hydroxycorticosterone [PMID 2256920, 2592361].
- Each of cortisone, Urocortisone is used to produce 17,21-dihydroxy-5beta-pregnane-3,11,20-trione.
- 11-deoxycorticosterone is used to produce corticosterone [PMID 1741400, 2592361].
- progesterone is used to produce 11b-Hydroxyprogesterone, 5alpha-pregnane-3,20-dione, acceptor, water; 11-deoxycorticosterone [PMID 3038528, 3487786, 16541276, 18381579, 18381580]; 17alpha-hydroxyprogesterone [PMID 7893148, 10406467].
- 3alpha-hydroxy-5beta-pregnan-20-one is used to produce 5alpha-pregnane-3,20-dione.
- 17alpha-hydroxyprogesterone is used to produce 21-Deoxycortisol, acceptor; 11-deoxycortisol [PMID 3038528, 3487786, 16541276, 18381579, 18381580].
- cortisol is used to produce 11b,17a,21-Trihydroxypreg-nenolone, Dihydrocortisol; cortisone [PMID 1885595, 2889032, 7859916, 11673786, 15466942].
- 17,21-dihydroxy-5beta-pregnane-3,11,20-trione is used to produce Urocortisone, cortisone.
- 17alpha,21-dihydroxypregnenolone is used to produce 11-deoxycortisol, 11b,17a,21-Trihydroxypreg-nenolone, 17alpha-hydroxypregnenolone.
- 21-hydroxypregnenolone is used to produce 11-deoxycorticosterone.
- tetrahydrocortisol is used to produce Dihydrocortisol.
- 11-deoxycortisol is used to produce cortisol [PMID 1741400, 2592361, 9536209, 15755848].
- 17alpha-hydroxypregnenolone is used to produce 17alpha-hydroxyprogesterone [PMID 12205101]; 17alpha,21-dihydroxypregnenolone.
- 5alpha-pregnane-3,20-dione is used to produce 3alpha-hydroxy-5beta-pregnan-20-one, progesterone.
- 22b-Hydroxycholesterol is used to produce (20R,22R)-20,22-dihydroxycholesterol.
- (20R)-17alpha,20-dihydroxycholesterol is used to produce 17alpha-hydroxypregnenolone, 4-methylpentanal.
- 5beta-dihydroaldosterone is used to produce 3alpha,11beta,21-Trihydroxy-20-oxo-5beta-pregnan-18-al, aldosterone.
- Tetrahydrocorticosterone is used to produce 11b,21-Dihydroxy-5b-pregnane-3,20-dione, 3a,21-Dihydroxy-5b-pregnane-11,20-dione.
- AKR1C4 controls production of 11b,21-Dihydroxy-5b-pregnane-3,20-dione, 17,21-dihydroxy-5beta-pregnane-3,11,20-trione, 21-Hydroxy-5b-pregnane-3,11,20-trione, 3alpha,11beta,21-Trihydroxy-20-oxo-5beta-pregnan-18-al, 3alpha-hydroxy-5beta-pregnan-20-one, 5alpha-pregnane-3,20-dione, Dihydrocortisol, Tetrahydrocorticosterone, Urocortisone, tetrahydrocortisol.
- AKR1D1 controls production of 17,21-dihydroxy-5beta-pregnane-3,11,20-trione, Dihydrocortisol, aldosterone, cortisol, cortisone, progesterone; 5alpha-pregnane-3,20-dione [PMID 18624455].
- CYP11A1 controls production of (20R,22R)-20,22-dihydroxycholesterol [PMID 3024157, 9578606]; 17alpha-hydroxypregnenolone, 20-hydroxycholesterol, 22b-Hydroxycholesterol; pregnenolone [PMID 11226075, 16054388, 16232916, 19900470]; 4-methylpentanal [PMID 16232916].
- CYP11B1 controls production of 11b,17a,21-Trihydroxypreg-nenolone, 18-hydroxycorticosterone, 21-Deoxycortisol; corticosterone [PMID 16054388]; cortisol [PMID 1741400, 2592361, 9536209, 16054388, 19900470, 22172629].
- CYP11B2 controls production of 11b-Hydroxyprogesterone; aldosterone [PMID 1741400, 2256920, 2592361, 12525251, 12783697, 15731365 and 4 more].
- CYP17A1 controls production of (20R)-17alpha,20-dihydroxycholesterol, 11b-Hydroxyprogesterone, acceptor, electron donor; 17alpha-hydroxyprogesterone [PMID 7893148, 10406467, 16030167, 17194026, 17386955, 21427057 and 1 more]; 17alpha-hydroxypregnenolone [PMID 7893148, 10406467, 16030167, 17194026, 17386955, 29100959].
- CYP21A2 controls production of 17alpha,21-dihydroxypregnenolone, 17alpha-hydroxypregnenolone, 21-hydroxypregnenolone, acceptor, corticosterone, cortisol, water; 11-deoxycorticosterone [PMID 1864962, 3038528, 3487786, 16541276, 17194026, 18381579 and 1 more]; 11-deoxycortisol [PMID 1864962, 3038528, 3487786, 16541276, 18381579, 18381580].
- HSD11B1 controls production of 3a,21-Dihydroxy-5b-pregnane-11,20-dione.
- HSD11B2 controls production of cortisone [PMID 1885595, 2889032, 7859916, 11673786, 15466942, 17515840 and 2 more]; 11-dehydrocorticosterone.
- HSD3B1 controls production of 11-deoxycorticosterone, 11-deoxycortisol, NADH, hydron; progesterone [PMID 1944309, 2243100, 2770297, 12832414, 16023337, 16054388]; 17alpha-hydroxyprogesterone [PMID 2243100, 12205101].
- HSD3B2 controls production of 11b,17a,21-Trihydroxypreg-nenolone, cortisol.
- 11b-Hydroxyprogesterone reacts with electron donor.
- 21-Deoxycortisol reacts with acceptor, electron donor.
- electron donor reacts with 17alpha-hydroxyprogesterone, dioxygen, pregnenolone, progesterone.
- dioxygen reacts with progesterone.
- NAD(+) reacts with pregnenolone.